DNA import protein CedA2
KEGG ortholog K25506
Symbol: cedA2

## Functional classification
KEGG Orthology (KO) > Brite Hierarchies > Protein families: signaling and cellular processes > Transporters
Transporters > Other transporters > Others

## Cross-references
TC: 9.A.53.1

## References
van Wolferen M et al. The archaeal Ced system imports DNA. Proc Natl Acad Sci U S A 113:2496-501 (2016) doi:10.1073/pnas.1513740113
